Secondary metabolites: Trehalose Biosynthesis and Metabolism

Organism: Pseudomonas aeruginosa PAO1
Source: PAMDB

Proteins
1,4-alpha-glucan-branching enzyme (glgB, PA2153); Glucokinase (glk, PA3193); probable glycogen synthase (PA2165)

Metabolites
Adenosine diphosphate; Phosphate; Water; Pyrophosphate; Alpha-D-Glucose; Amylose; Beta-D-Glucose 6-phosphate; ADP-glucose; Beta-D-Glucose; Adenosine triphosphate; Glycogen